Pathway figure: Lead on the heme biosynthetic pathway and porphyria
Paper: Occupational Lead Poisoning in a Patient with Acute Abdomen and Normocytic Anemia. Masahiko Kaneko, et al. Intern Med. 2020 Jun 15;59(12):1565-1570. PMC7364248, F6

Caption: Effects of lead on the heme biosynthetic pathway and porphyria. Ferrochelatase and δ-aminolevulinic acid dehydratase are inhibited by lead, causing an increase in the level of free erythrocyte protoporphyrin and overproduction of δ-aminolevulinic acid with a normal level of porphobilinogen. Porphyria occurs due to the defective biosynthesis of heme, an iron-porphyrin complex that is the oxygen-carrying moiety of hemoglobin. Different types of porphyrin accumulate due to inherited defects in this biosynthetic pathway. In each specific porphyria, the activity of specific enzymes in the heme biosynthetic pathway is defective, leading to the accumulation of pathway intermediates. Each of the eight enzymes (underlined) in the heme biosynthetic pathway is associated with a specific porphyria.
